RHEA:19693: 5-formyl-3-hydroxy-2-methylpyridine 4-carboxylate 5-dehydrogenase

Enzyme classification: EC 1.2.1.100, 5-formyl-3-hydroxy-2-methylpyridine 4-carboxylate 5-dehydrogenase
Equation: 5-formyl-3-hydroxy-2-methylpyridine-4-carboxylate + NAD(+) + H2O = 5-hydroxy-6-methylpyridine-3,4-dicarboxylate + NADH + 2 H(+)
Left side:
- 5-formyl-3-hydroxy-2-methylpyridine-4-carboxylate: CHEBI:140633; formula C8H6NO4, charge -1; SMILES Cc1ncc(C=O)c(C(=O)[O-])c1O
- NAD(+) [NAD(1−)]: CHEBI:57540; formula C21H26N7O14P2, charge -1; SMILES NC(=O)c1ccc[n+]([C@@H]2O[C@H](COP(=O)([O-])OP(=O)([O-])OC[C@H]3O[C@@H](n4cnc5c(N)ncnc54)[C@H](O)[C@@H]3O)[C@@H](O)[C@H]2O)c1
- H2O [water]: CHEBI:15377; formula H2O, charge 0; SMILES O
Right side:
- 5-hydroxy-6-methylpyridine-3,4-dicarboxylate [5-oxido-6-methylpyridinium-3,4-dicarboxylate]: CHEBI:77620; formula C8H5NO5, charge -2; SMILES Cc1[nH+]cc(C(=O)[O-])c(C(=O)[O-])c1[O-]
- NADH [NADH(2−)]: CHEBI:57945; formula C21H27N7O14P2, charge -2; SMILES NC(=O)C1=CN([C@@H]2O[C@H](COP(=O)([O-])OP(=O)([O-])OC[C@H]3O[C@@H](n4cnc5c(N)ncnc54)[C@H](O)[C@@H]3O)[C@@H](O)[C@H]2O)C=CC1
- 2 x H(+) [hydron]: CHEBI:15378; formula H, charge 1; SMILES [H+]
Reaction SMILES (left to right): CC1=NC=C(C=O)C(C(=O)[O-])=C1O.NC(=O)C1=CC=C[N+]([C@@H]2O[C@H](COP(=O)([O-])OP(=O)([O-])OC[C@H]3O[C@@H](N4C=NC5=C4N=CN=C5N)[C@H](O)[C@@H]3O)[C@@H](O)[C@H]2O)=C1.[H]O[H]>>CC1=C([O-])C(C(=O)[O-])=C(C(=O)[O-])C=[NH+]1.NC(=O)C1=CN([C@@H]2O[C@H](COP(=O)([O-])OP(=O)([O-])OC[C@H]3O[C@@H](N4C=NC5=C4N=CN=C5N)[C@H](O)[C@@H]3O)[C@@H](O)[C@H]2O)C=CC1.[H+].[H+]
Status: approved, chemically balanced.
Gene Ontology function: GO:0019108 aryl-aldehyde dehydrogenase (NAD+) activity
Cross-references: MetaCyc RXN-8756; KEGG R04524
Specific form of: an aromatic aldehyde + NAD(+) + H2O = an aromatic carboxylate + NADH + 2 H(+) (RHEA:11804)

Enzymes curated in Swiss-Prot (1 proteins, 1 organisms):
- Mesorhizobium japonicum (strain LMG 29417 / CECT 9101 / MAFF 303099) (Mesorhizobium loti (strain MAFF 303099)): fhmpcd1, 5-formyl-3-hydroxy-2-methylpyridine 4-carboxylate 5-dehydrogenase (Q988C8; physiological direction left-to-right; experimental; PMID:19218190)

Literature: PMID:19218190, PMID:25446130, PMID:3533936
